Candidate Homo sapiens genes, from OCR of the figure and alias matching: MAFK, STMN1, NGF, BAP1, MPI, GRB2, SRF, FLNA, JUN, TNF, TRAF2, DAXX, MAX, MEF2C, CD14, TAB2, NLK

Caption: Similar to a gene expression array, those genes that are significant in the GWAS study are green, those in the expression study are pink and those that are significant in both are yellow.
Paper: Identifying Consensus Disease Pathways in Parkinson's Disease Using an Integrative Systems Biology Approach. Yvonne J. K. Edwards, et al. PLoS One. 2011;6(2):e16917. PMC3043094, F4
Pathway figure: Identifying Consensus Disease Pathways in Parkinson's Disease Using an Integrative Systems Biology Approach
